APBA1 (amyloid beta (A4) precursor protein-binding, family A, member 1)
Signalling relations curated in SPIKE. Organism: Homo sapiens.

Upstream: GNRHR activates (+) APBA1 by transcription regulation [Weiss 2007, PMID 17293448]
Upstream: APP regulates (effect not stated) APBA1. Extracted automatically from Kegg XML filespath:hsa05010
Interacts with: CACNA1B [PMID 16007100]; PSEN1 [PMID 16007100]; ATP6V0A4 (IP) [PMID 8887653]; APBA1 (Y2H) [PMID 16007100]; APBA1 (Y2H) [PMID 16007100]; APP (Y2H) [PMID 17145710]; KIF17 (IP) [PMID 16713569]